# 1,2-alpha-glucosylglycerol phosphorylase
KEGG ortholog K21355
Symbol: ggp
EC: 2.4.1.332

## Functional classification
- KEGG Orthology (KO) > Not Included in Pathway or Brite > Unclassified: metabolism > Enzymes with EC numbers
- Enzymes > 2. Transferases > 2.4  Glycosyltransferases > 2.4.1  Hexosyltransferases > 2.4.1.332  1,2-alpha-glucosylglycerol phosphorylase

## Cross-references
- COG: COG1554
- CAZy: GH65

## References
- Nihira T et al. 2-O-alpha-D-glucosylglycerol phosphorylase from Bacillus selenitireducens MLS10 possessing hydrolytic activity on beta-D-glucose 1-phosphate. PLoS One 9:e86548 (2014) doi:10.1371/journal.pone.0086548
